MNXR130508: diphosphate--fructose-6-phosphate 1-phosphotransferase

Reaction: diphosphate + beta-D-fructose 1,6-bisphosphate = triphosphate + keto-D-fructose 6-phosphate
Mass and charge balanced.
Compounds:
- diphosphate (MNXM11; chebi:33019), HO7P2, charge -3, SMILES [H]OP(=O)([O-])OP(=O)([O-])[O-]
- beta-D-fructose 1,6-bisphosphate (MNXM1364229; chebi:32966), C6H10O12P2, charge -4, SMILES O=P([O-])([O-])OC[C@H]1O[C@](O)(COP(=O)([O-])[O-])[C@@H](O)[C@@H]1O
- triphosphate (MNXM332; chebi:18036), O10P3, charge -5, SMILES O=P([O-])([O-])OP(=O)([O-])OP(=O)([O-])[O-]
- keto-D-fructose 6-phosphate (MNXM89629; chebi:57579), C6H11O9P, charge -2, SMILES O=C(CO)[C@@H](O)[C@H](O)[C@H](O)COP(=O)([O-])[O-]
EC numbers: 2.7.1.90 (diphosphate--fructose-6-phosphate 1-phosphotransferase)

The same reaction in each source database:
- SABIO-RK 11447: D-Fructose 6-phosphate + Triphosphate = Diphosphate + D-Fructose 1,6-bisphosphate
